Curated chemical-gene interactions, Comparative Toxicogenomics Database
Organism: organism not stated

The compound results in decreased activity of protein:
- NOX1, NOX4 (PMID 25617244)

Effects on cell and tissue processes:
- the compound results in increased negative regulation of NAD(P)H oxidase activity (PMID 28322340)

Compound: setanaxib (MeSH C576694)
